Organism: Cenarchaeum symbiosum (strain A)

Sub-pathway: S-methyl-5-thio-alpha-D-ribose 1-phosphate from S-methyl-5'-thioadenosine (phosphorylase route)
Step 1 of 1: S-methyl-5'-thioadenosine phosphorylase, gene mtnP (CENSYa_0791), UniProt A0RVQ7, EC 2.4.2.28
  S-methyl-5'-thioadenosine + phosphate = 5-(methylsulfanyl)-alpha-D-ribose 1-phosphate + adenine [RHEA:11852]
  Evidence for the pathway: by sequence model

Pathway: L-methionine biosynthesis via salvage pathway (amino-acid biosynthesis) in Cenarchaeum symbiosum (strain A).
